nitrate reduction I (denitrification) (MetaCyc pathway; reactions matched in BKMS-react)

1. reduced c-type cytochrome + nitric oxide + H+ = nitrous oxide + oxidized c-type cytochrome + H2O
   enzyme: nitric oxide reductase (cytochrome c) (EC 1.7.2.5)
   note: natural substrates, generic, protein
   ids: MetaCyc NITRIC-OXIDE-REDUCTASE-RXN
2. reduced c-type cytochrome + nitrous oxide + H+ = oxidized c-type cytochrome + H2O + N2
   enzyme: nitrous-oxide reductase (EC 1.7.2.4)
   note: natural substrates, generic, protein
   ids: MetaCyc RXN-12130
3. electron-transfer quinol + nitrate + H+ = electron-transfer quinone + H+ + nitrite + H2O
   enzyme: nitrate reductase (quinone) (EC 1.7.5.1) [Escherichia coli K-12 narG, narH, narI, narV, narY, narZ; Bacillus subtilis subsp. subtilis str. 168 narG, narH, narI]
   note: natural substrates
   ids: MetaCyc RXN-11236
4. nitrite + reduced cytochrome c551 + H+ = H2O + nitric oxide + oxidized cytochrome c551
   enzyme: nitrite reductase (NO-forming) (EC 1.7.2.1)
   note: natural substrates, generic, protein
   ids: MetaCyc RXN-15838
5. nitrate + nitrite = nitrate + nitrite
   enzyme: no enzyme assigned
   note: natural substrates
   ids: MetaCyc TRANS-RXN0-239
Gene names in square brackets are Swiss-Prot proteins with that EC number.